An enzyme

Reaction
  S-adenosyl-L-methionine + 8-demethylnovobiocic acid = S-adenosyl-L-homocysteine + novobiocic acid

Reactions in KEGG
  S-Adenosyl-L-methionine + 8-Demethylnovobiocic acid <=> S-Adenosyl-L-homocysteine + Novobiocic acid (R10454)

Substrates
  S-adenosyl-L-methionine; 8-demethylnovobiocic acid

Products
  S-adenosyl-L-homocysteine; novobiocic acid

Pathways
  Novobiocin biosynthesis (map00401)
  Metabolic pathways (map01100)
  Biosynthesis of secondary metabolites (map01110)

The enzyme described above: 8-demethylnovobiocic acid C8-methyltransferase
EC 2.1.1.284
Class: Transferases > Transferring one-carbon groups > Methyltransferases
Systematic name: S-adenosyl-L-methionine:8-demethylnovobiocic acid C8-methyltransferase
Also called: NovO

Comment
  The enzyme is involved in the biosynthesis of the aminocoumarin antibiotic novobiocin.

Orthologs
  8-demethylnovobiocic acid C8-methyltransferase (novO, couO, K12705)

History
  EC 2.1.1.284 created 2013

References
  Pacholec M et al. CouO and NovO: C-methyltransferases for tailoring the aminocoumarin scaffold in coumermycin and novobiocin antibiotic biosynthesis. Biochemistry 44:14969-76 (2005) PMID:16274243
